Reaction: Follicle-stimulating hormone + Follicle-stimulating hormone receptor <-> FSH-Receptor complex (SABIO-RK)

Sus scrofa: enzyme, CGA (P01215), FSHB (P01225), FSHR (P49059), FSHR (P49059), CGA (P01215), FSHB (P01225). Source: In vitro membrane desialylation in porcine granulosa cells unmasks functional receptors for follicle-stimulating hormone (PMID 2498061).
  - Follicle-stimulating hormone + Follicle-stimulating hormone receptor => FSH-Receptor complex; tissue granulosa cell; Kd(Follicle-stimulating hormone) 4.6e-10 ± 4.8e-11 M, concentration(Follicle-stimulating hormone) 6e-06 mg/ml, Bmax 4.303e-10 ± 2.888e-11 mol g^-1
Sus scrofa: enzyme, FSHR (P49059), FSHR (P49059), CGA (P01215), FSHB (P01225), CGA (P01215), FSHB (P01225). Source: In vitro membrane desialylation in porcine granulosa cells unmasks functional receptors for follicle-stimulating hormone (PMID 2498061).
  - Follicle-stimulating hormone receptor + Follicle-stimulating hormone => FSH-Receptor complex; tissue granulosa cell; concentration(Follicle-stimulating hormone) 6e-06 mg/ml, Bmax 2.465e-10 ± 1.107e-11 mol g^-1, Kd(Follicle-stimulating hormone) 3.6e-10 ± 2.5e-11 M